Sulfate (SMP0576632)

Organism: Bacillus subtilis (strain 168)
Category: Metabolite Pathway / Signaling

Summary:
The sulfate effector pathway is a bacterial system dedicated to the assimilation of inorganic sulfate (SO₄²⁻) and its conversion into reduced sulfur compounds needed for the biosynthesis of essential sulfur-containing amino acids (e.g., cysteine and methionine) and cofactors. This pathway is tightly regulated by CysL, a LysR-type transcriptional regulator that responds to intracellular sulfur levels. Under sulfur-limiting conditions, CysL activates the expression of genes involved in sulfate uptake, activation, and reduction. This ensures efficient assimilation of sulfate when reduced sulfur compounds are scarce in the environment. Key genes in the CysL regulog include: Sulfate activation and reduction: sat – Encodes sulfate adenylyltransferase, which activates sulfate by converting it into adenosine 5′-phosphosulfate (APS). cysC – Encodes APS kinase, which phosphorylates APS to form 3′-phosphoadenosine 5′-phosphosulfate (PAPS), an intermediate in both assimilatory and dissimilatory sulfate reduction. cysH – Encodes PAPS reductase, which reduces PAPS to sulfite (SO₃²⁻), a key step in the assimilatory sulfate reduction pathway. cysJ and cysI – Encode the two subunits of sulfite reductase, which catalyze the final step of sulfate assimilation by reducing sulfite to sulfide (S²⁻), which can then be incorporated into cysteine. Accessory and regulatory proteins: ylnD, sirB, sirC – Likely encode accessory proteins or alternative components of the sulfite reductase complex or regulatory factors that enhance the efficiency and regulation of sulfate reduction. yjjA – Putative redox or sulfur metabolism-related gene that may contribute to maintaining the cellular redox environment during sulfur assimilation. BH3384 – A gene of unknown function, often co-regulated with sulfate reduction genes, potentially playing a supportive role in sulfur metabolism or stress response.

Proteins:
cAMP-activated global transcriptional regulator CRP; Reductase; Sulfite reductase [NADPH] flavoprotein alpha-component; Sulfite reductase [NADPH] hemoprotein beta-component; Methyltransferase; Ferrochelatase; Uncharacterized protein; Serine protease; Probable adenylyl-sulfate kinase; Transcriptional regulator

Genes in the diagram:
crp, cysH, cysJ, cysI, ylnD, sirB, sirC, yjjA, sat, cysC, cysL

Compounds and other labels in the diagram:
[4Fe-4S] cluster; Activator binding site; Adenosine; Adenosine monophosphate; Adenosine phosphosulfate; D-Glucose; FAD; Gluconeogenesis; Hydrogen Ion; L-Cysteine; L-Cystine; L-Malic acid; operator; Precorrin-2; Promoter; Sirohydrochlorin; Sodium; Sulfate; Sulfite; terminator; transcriptional regulator

References:
PMID 6280141, PMID 6280140, PMID 9278503